Reaction: trans-2-Enoyl-CoA + H2O = a (3R)-3-hydroxyacyl-CoA
Not balanced or not checked.

The same reaction in each source database:
- ModelSEED: (R)-3-Hydroxyacyl-CoA = H2O + trans-2-Enoyl-CoA

Names: (3R)-3-hydroxyacyl-CoA hydro-lyase; R09698; enoyl-CoA hydratase 2
EC numbers: 4.2.1.119 (enoyl-CoA hydratase 2)
Source identifiers: ModelSEED rxn16544
MetaNetX MNXR173803
